Regulator: REST (RE1 silencing transcription factor)
Organism: Homo sapiens
Source: CollecTRI2
Regulator class: DNA-binding transcription factor
Content: signed links from curated resources and from text mining of abstracts (ExTRI2); counts in brackets are statements of an increase or a decrease

Activated targets (13):
- ADCYAP1 (adenylate cyclase activating polypeptide 1): ExTRI2, GEREDB; PMID 15056938, 26518165
- BCL2L1 (BCL2 like 1): NTNU Curated; PMID 22668508
- CACNA1H (calcium voltage-gated channel subunit alpha1 H): ExTRI2, TRRUST, NTNU Curated, Pavlidis2021 (2 up, 1 down); PMID 22431737, 19342457
- CDKN1A (cyclin dependent kinase inhibitor 1A): ExTRI2; PMID 35850767
- DHCR24 (24-dehydrocholesterol reductase): ExTRI2; PMID 24861183
- GLRA1 (glycine receptor alpha 1): ExTRI2, TRRUST, TFactS, NTNU Curated, DoRothEA_A (3 up, 2 down); PMID 12944912, 20100814, 8790425, 14741407
- H2AX (H2A.X variant histone): ExTRI2; PMID 35850767
- JAM2 (junctional adhesion molecule 2): ExTRI2 (2 up, 0 down); PMID 19164472
- KCNJ10 (potassium inwardly rectifying channel subfamily J member 10): ExTRI2; PMID 36636908
- MAD2L1 (mitotic arrest deficient 2 like 1): GEREDB; PMID 18354482
- SEMA3A (semaphorin 3A): ExTRI2; PMID 16330548
- SLC1A2 (solute carrier family 1 member 2): ExTRI2; PMID 36636908
- TAC3 (tachykinin precursor 3): ExTRI2, TRRUST, NTNU Curated; PMID 19539370

Repressed targets (102):
- CHGB (chromogranin B): ExTRI2, TRRUST; PMID 19118055
- DYRK1A (dual specificity tyrosine phosphorylation regulated kinase 1A): ExTRI2, TRRUST, NTNU Curated, Pavlidis2021 (4 up, 1 down); PMID 21252229, 27245352
- STAT1 (signal transducer and activator of transcription 1): TRRUST, NTNU Curated, Pavlidis2021 (0 up, 5 down); PMID 23598529
- NANOG (Nanog homeobox): ExTRI2; PMID 21739467
- PAX4 (paired box 4): ExTRI2, NTNU Curated; PMID 12829700
- GRIA1 (glutamate ionotropic receptor AMPA type subunit 1): ExTRI2, NTNU Curated; PMID 22771868, 24239129
- NPAS4 (neuronal PAS domain protein 4): ExTRI2, Pavlidis2021 (0 up, 2 down); PMID 24291638
- UBB (ubiquitin B): ExTRI2; PMID 28285139
- CARTPT (CART prepropeptide): TRRUST, TFactS, SIGNOR, NTNU Curated, DoRothEA_A (0 up, 10 down); PMID 18485095, 23086924
- MED26 (mediator complex subunit 26): ExTRI2; PMID 19049968
- GRIN1 (glutamate ionotropic receptor NMDA type subunit 1): ExTRI2, TRRUST, TFactS, NTNU Curated, DoRothEA_A (4 up, 6 down); PMID 10640675, 12887696, 15950782, 12425938, 18557703, 37002525, 26413122
- IL6 (interleukin 6): ExTRI2; PMID 31706914
- NTRK3 (neurotrophic receptor tyrosine kinase 3): ExTRI2, GEREDB, NTNU Curated, Pavlidis2021 (0 up, 4 down); PMID 15857687, 20078938
- PENK (proenkephalin): TRRUST, SIGNOR (0 up, 4 down); PMID 21832040
- IL1B (interleukin 1 beta): ExTRI2 (0 up, 2 down); PMID 31706914
- BSX (brain specific homeobox): ExTRI2, NTNU Curated, Pavlidis2021 (0 up, 4 down); PMID 17944879
- KCND3 (potassium voltage-gated channel subfamily D member 3): NTNU Curated; PMID 20006971
- LIN28A (lin-28 RNA binding posttranscriptional regulator A): TRRUST, NTNU Curated, DoRothEA_A (0 up, 3 down); PMID 22532168
- TAC1 (tachykinin precursor 1): ExTRI2, TRRUST, TFactS, NTNU Curated (1 up, 7 down); PMID 12220737, 19246391, 20100814, 17709376, 21671725, 18990442, 19539370
- TPH2 (tryptophan hydroxylase 2): ExTRI2, TRRUST, NTNU Curated, Pavlidis2021 (1 up, 3 down); PMID 17613521, 22958208, 28464229
- SLC18A3 (solute carrier family 18 member A3): ExTRI2; PMID 15450352, 16987871
- NPC2 (NPC intracellular cholesterol transporter 2): ExTRI2 (0 up, 2 down); PMID 11278361
- CRH (corticotropin releasing hormone): ExTRI2, GEREDB, NTNU Curated (3 up, 10 down); PMID 19846118, 20071535, 11278361, 30397598, 30742007, 28070121
- KCNN4 (potassium calcium-activated channel subfamily N member 4): ExTRI2, TRRUST, Pavlidis2021 (0 up, 3 down); PMID 16209944
- IRX5 (iroquois homeobox 5): ExTRI2; PMID 36537036
- SOX11 (SRY-box transcription factor 11): ExTRI2; PMID 17182872
- CELSR3 (cadherin EGF LAG seven-pass G-type receptor 3): ExTRI2, NTNU Curated (0 up, 2 down); PMID 25113559
- ADRA2C (adrenoceptor alpha 2C): ExTRI2; PMID 29672586
- HCN1 (hyperpolarization activated cyclic nucleotide gated potassium channel 1): ExTRI2, SIGNOR, NTNU Curated (0 up, 6 down); PMID 21905079
- PTGS2 (prostaglandin-endoperoxide synthase 2): ExTRI2 (0 up, 2 down); PMID 31706914
- KDR (kinase insert domain receptor): ExTRI2; PMID 35645950
- SCN2A (sodium voltage-gated channel alpha subunit 2): TFactS, SIGNOR (0 up, 3 down); PMID 10449787
- UCHL1 (ubiquitin C-terminal hydrolase L1): ExTRI2, HTRI, NTNU Curated; PMID 17823282, 21210816
- CHGA (chromogranin A): ExTRI2, TRRUST, GEREDB, NTNU Curated (0 up, 2 down); PMID 19118055, 17064356, 22449227
- MAP2K5 (mitogen-activated protein kinase kinase 5): NTNU Curated; PMID 23022299
- AVP (arginine vasopressin): ExTRI2, TRRUST, NTNU Curated (1 up, 1 down); PMID 12220737, 10537286, 10766169
- NPPB (natriuretic peptide B): ExTRI2, GEREDB, NTNU Curated (0 up, 8 down); PMID 17371849, 17011572, 21199191, 11827696, 14633990, 21284946, 32951004, 36009824
- SYP (synaptophysin): ExTRI2, TFactS, GEREDB, NTNU Curated (0 up, 5 down); PMID 20100814, 18692536, 12492469, 17064356, 16247481, 16262660, 17823282, 22449227
- POU5F1 (POU class 5 homeobox 1): ExTRI2; PMID 21739467
- CEBPB (CCAAT enhancer binding protein beta): ExTRI2; PMID 36229920
- GABRA6 (gamma-aminobutyric acid type A receptor subunit alpha6): NTNU Curated; PMID 21270437
- CHAT (choline O-acetyltransferase): ExTRI2, NTNU Curated (1 up, 3 down); PMID 8969196, 25261598, 15450352, 16987871
- AKT1 (AKT serine/threonine kinase 1): ExTRI2; PMID 20697351
- C3 (complement C3): ExTRI2; PMID 36229920
- SCN5A (sodium voltage-gated channel alpha subunit 5): ExTRI2; PMID 28785170
- HCN4 (hyperpolarization activated cyclic nucleotide gated potassium channel 4): ExTRI2, NTNU Curated (1 up, 1 down); PMID 17173866, 24825544
- L1CAM (L1 cell adhesion molecule): ExTRI2, TFactS, NTNU Curated (0 up, 4 down); PMID 20100814, 20003413, 9298989, 22176577, 19218269
- IRX1 (iroquois homeobox 1): ExTRI2; PMID 36537036
- NOS2 (nitric oxide synthase 2): ExTRI2; PMID 31706914
- VIP (vasoactive intestinal peptide): TRRUST, TFactS, GEREDB, NTNU Curated; PMID 15009665
- SV2C (synaptic vesicle glycoprotein 2C): ExTRI2 (0 up, 3 down); PMID 29505838
- FGF14 (fibroblast growth factor 14): ExTRI2; PMID 21339379
- NPPA (natriuretic peptide A): ExTRI2, TFactS, GEREDB, NTNU Curated (0 up, 10 down); PMID 20100814, 17011572, 11238943, 17371849, 21199191, 36009824, 14633990
- SCRT1 (scratch family transcriptional repressor 1): ExTRI2; PMID 33888791
- HAP1 (huntingtin associated protein 1): ExTRI2; PMID 30742882
- USP37 (ubiquitin specific peptidase 37): ExTRI2; PMID 28483947
- HMGB3 (high mobility group box 3): ExTRI2, NTNU Curated (0 up, 2 down); PMID 24098490
- PRLHR (prolactin releasing hormone receptor): ExTRI2, GEREDB, NTNU Curated (0 up, 6 down); PMID 12417311, 23284171
- INA (internexin neuronal intermediate filament protein alpha): ExTRI2, NTNU Curated, Pavlidis2021 (0 up, 2 down); PMID 19457133, 17823282
- KCNQ3 (potassium voltage-gated channel subfamily Q member 3): ExTRI2, TRRUST, NTNU Curated (0 up, 3 down); PMID 20926649
- ISL1 (ISL LIM homeobox 1): ExTRI2; PMID 36537036
- CYP11B2 (cytochrome P450 family 11 subfamily B member 2): ExTRI2, GEREDB, NTNU Curated (1 up, 3 down); PMID 19342457
- PIK3R2 (phosphoinositide-3-kinase regulatory subunit 2): ExTRI2; PMID 23238568
- PIK3R1 (phosphoinositide-3-kinase regulatory subunit 1): ExTRI2, NTNU Curated (0 up, 2 down); PMID 23238568
- CHRM4 (cholinergic receptor muscarinic 4): NTNU Curated; PMID 9038202
- MAPK8IP1 (mitogen-activated protein kinase 8 interacting protein 1): ExTRI2, NTNU Curated (0 up, 4 down); PMID 11585908, 15894166
- SFRP1 (secreted frizzled related protein 1): ExTRI2; PMID 36537036
- SYT4 (synaptotagmin 4): GEREDB; PMID 17064356
- CDKN2A (cyclin dependent kinase inhibitor 2A): ExTRI2 (1 up, 1 down); PMID 35850767, 24344258
- HTR1A (5-hydroxytryptamine receptor 1A): ExTRI2, TFactS, GEREDB, NTNU Curated, Pavlidis2021 (0 up, 6 down); PMID 20100814, 15534042, 14756806
- KCNK4 (potassium two pore domain channel subfamily K member 4): ExTRI2; PMID 33772465
- CYP11B1 (cytochrome P450 family 11 subfamily B member 1): ExTRI2, TFactS, NTNU Curated (1 up, 4 down); PMID 20100814, 19342457
- ST6GAL2 (ST6 beta-galactoside alpha-2,6-sialyltransferase 2): ExTRI2; PMID 19768537
- KCNQ2 (potassium voltage-gated channel subfamily Q member 2): ExTRI2, TRRUST, NTNU Curated, DoRothEA_A (0 up, 5 down); PMID 20926649, 21345591
- OPRM1 (opioid receptor mu 1): ExTRI2, TRRUST, TFactS, NTNU Curated, Pavlidis2021, DoRothEA_A (0 up, 16 down); PMID 15322094, 19913583, 20100814, 18657578, 17130167, 18284609, 25819118
- GRIN2B (glutamate ionotropic receptor NMDA type subunit 2B): ExTRI2, GEREDB, NTNU Curated, Pavlidis2021 (1 up, 3 down); PMID 15755907, 32423826, 28628228
- BRINP1 (BMP/retinoic acid inducible neural specific 1): ExTRI2, TFactS, GEREDB, NTNU Curated (0 up, 3 down); PMID 20100814, 15857687
- TH (tyrosine hydroxylase): ExTRI2, TRRUST, TFactS, GEREDB, NTNU Curated (1 up, 4 down); PMID 16764822, 20100814, 26188143
- CYP21A1P (cytochrome P450 family 21 subfamily A member 1, pseudogene): NTNU Curated; PMID 12595071
- STMN2 (stathmin 2): ExTRI2, TFactS (0 up, 3 down); PMID 20100814, 21273291, 16247481, 11804711, 9856348
- VEGFA (vascular endothelial growth factor A): ExTRI2; PMID 35645950
- PTEN (phosphatase and tensin homolog): ExTRI2; PMID 34853296
- NRP1 (neuropilin 1): ExTRI2, TRRUST, NTNU Curated (0 up, 11 down); PMID 16330548, 35645950
- MED19 (mediator complex subunit 19): ExTRI2; PMID 19049968
- SOX4 (SRY-box transcription factor 4): ExTRI2; PMID 17182872
- NTRK2 (neurotrophic receptor tyrosine kinase 2): ExTRI2 (0 up, 3 down); PMID 32151715, 17624314, 17041593
- CACNG2 (calcium voltage-gated channel auxiliary subunit gamma 2): ExTRI2; PMID 30478755
- SCG3 (secretogranin III): ExTRI2, TRRUST; PMID 19118055
- SNAP25 (synaptosome associated protein 25): ExTRI2, GEREDB (0 up, 2 down); PMID 18385973, 17823282, 20078938
- PCSK1 (proprotein convertase subtilisin/kexin type 1): ExTRI2, TRRUST; PMID 19118055
- DGCR5 (DiGeorge syndrome critical region gene 5): TRRUST; PMID 19050060
- BDNF (brain derived neurotrophic factor): ExTRI2, TRRUST, SIGNOR, NTNU Curated, Pavlidis2021, DoRothEA_A (2 up, 16 down); PMID 18075316, 18518926, 21832040, 23145961, 20126541, 11779185, 17041593, 23151521 and 7 more
- TUBB3 (tubulin beta 3 class III): TRRUST, NTNU Curated, DoRothEA_A (1 up, 3 down); PMID 22684772, 22159867, 15654842
- SPHK1 (sphingosine kinase 1): ExTRI2; PMID 35184376
- GJD2 (gap junction protein delta 2): ExTRI2, TRRUST, GEREDB, NTNU Curated, Pavlidis2021 (0 up, 11 down); PMID 14565956, 16262660
- MIR132 (microRNA 132): ExTRI2; PMID 25108103
- SYN1 (synapsin I): ExTRI2, TRRUST, TFactS, GEREDB, NTNU Curated (1 up, 4 down); PMID 21693630, 20100814, 11741002, 12492469, 18692536, 9756936, 20530487, 23250796 and 4 more
- MTOR (mechanistic target of rapamycin kinase): ExTRI2; PMID 35850767
- GRIA2 (glutamate ionotropic receptor AMPA type subunit 2): ExTRI2, NTNU Curated (1 up, 5 down); PMID 16262660, 21948504, 10491605, 10792430, 9712644, 24239129
- CD59 (CD59 molecule (CD59 blood group)): ExTRI2, TRRUST (1 up, 1 down); PMID 20421646
- CAT (catalase): ExTRI2; PMID 12595071
- VGF (VGF nerve growth factor inducible): ExTRI2, TRRUST (0 up, 3 down); PMID 19118055, 25569790

Targets with no sign in the literature, given a negative sign by the database's default rules (45):
- ACTA1 (actin alpha 1, skeletal muscle): TFactS; PMID 20100814
- ADRA1B (adrenoceptor alpha 1B): ExTRI2; PMID 9856348
- AKT2 (AKT serine/threonine kinase 2): ExTRI2; PMID 20697351
- APLN (apelin): ExTRI2; PMID 34916489
- APRT (adenine phosphoribosyltransferase): TFactS
- AR (androgen receptor): TRRUST; PMID 24163104
- CA2 (carbonic anhydrase 2): ExTRI2; PMID 34875852
- CALB1 (calbindin 1): TFactS; PMID 20100814
- CALCA (calcitonin related polypeptide alpha): ExTRI2; PMID 16272790
- CHRNB2 (cholinergic receptor nicotinic beta 2 subunit): TFactS; PMID 20100814
- CSF2RA (colony stimulating factor 2 receptor subunit alpha): ExTRI2; PMID 20457675
- CYP1A1 (cytochrome P450 family 1 subfamily A member 1): TFactS; PMID 20100814
- CYP2E1 (cytochrome P450 family 2 subfamily E member 1): TFactS; PMID 20100814
- GABRB3 (gamma-aminobutyric acid type A receptor subunit beta3): TRRUST; PMID 22765836
- GABRD (gamma-aminobutyric acid type A receptor subunit delta): TFactS; PMID 20100814
- GHR (growth hormone receptor): ExTRI2; PMID 34074802
- GLUL (glutamate-ammonia ligase): ExTRI2, NTNU Curated; PMID 17984088
- GNAO1 (G protein subunit alpha o1): ExTRI2; PMID 34875852
- HDAC1 (histone deacetylase 1): ExTRI2; PMID 32423826, 20457675
- HIF1A (hypoxia inducible factor 1 subunit alpha): ExTRI2; PMID 26647819
- HMGA2 (high mobility group AT-hook 2): ExTRI2; PMID 34284697
- HTT (huntingtin): ExTRI2, NTNU Curated; PMID 22399227
- ITPKA (inositol-trisphosphate 3-kinase A): ExTRI2; PMID 21460179
- KCNQ4 (potassium voltage-gated channel subfamily Q member 4): ExTRI2; PMID 23242999
- MAOA (monoamine oxidase A): ExTRI2; PMID 28402333
- MECP2 (methyl-CpG binding protein 2): ExTRI2; PMID 20457675
- MPO (myeloperoxidase): ExTRI2; PMID 34916489
- MSTN (myostatin): ExTRI2; PMID 34916489
- NCAM1 (neural cell adhesion molecule 1): ExTRI2; PMID 22449227
- NEFH (neurofilament heavy chain): Pavlidis2021; PMID 19457133
- NGB (neuroglobin): ExTRI2; PMID 31158439
- NPTXR (neuronal pentraxin receptor): ExTRI2; PMID 20078938
- NTRK1 (neurotrophic receptor tyrosine kinase 1): ExTRI2; PMID 37402853
- PGBD5 (piggyBac transposable element derived 5): ExTRI2; PMID 24180413
- RCOR1 (REST corepressor 1): ExTRI2; PMID 20457675
- SCG2 (secretogranin II): NTNU Curated; PMID 16262660
- SLC8A1 (solute carrier family 8 member A1): NTNU Curated; PMID 23069678
- SMARCA2 (SWI/SNF related BAF chromatin remodeling complex subunit ATPase 2): ExTRI2; PMID 20457675
- SMARCD3 (SWI/SNF related BAF chromatin remodeling complex subunit D3): ExTRI2; PMID 20457675
- SMARCE1 (SWI/SNF related BAF chromatin remodeling complex subunit E1): ExTRI2; PMID 20457675
- STMN3 (stathmin 3): ExTRI2; PMID 21705344, 12676564
- TCF4 (transcription factor 4): ExTRI2; PMID 20457675
- TERF2 (telomeric repeat binding factor 2): NTNU Curated; PMID 22821339
- TRPC1 (transient receptor potential cation channel subfamily C member 1): ExTRI2; PMID 17084381
- TYRP1 (tyrosinase related protein 1): NTNU Curated; PMID 17084381
